A biochemical reaction

[Equation]
Aminofructose 6-phosphate + D-Ribose 5-phosphate <=> Iminoerythrose 4-phosphate + Sedoheptulose 7-phosphate

[Compounds]
* D-Ribose 5-phosphate (C00117, C5H11O8P)
* Sedoheptulose 7-phosphate (C05382, C7H15O10P)
* Aminofructose 6-phosphate (C12214, C6H14NO8P)
* Iminoerythrose 4-phosphate (C12215, C4H10NO6P)

[Substrate-product pairs]
* D-Ribose 5-phosphate / Sedoheptulose 7-phosphate (RC00571)
* Aminofructose 6-phosphate / Iminoerythrose 4-phosphate (RC01560)

[Pathways]
* Biosynthesis of ansamycins (map01051)
* Biosynthesis of secondary metabolites (map01110)

Name of this reaction: sedoheptulose-7-phosphate:D-glyceraldehyde-3-phosphate glycolaldehydetransferase
KEGG reaction R06590
Also called: sedoheptulose-7-phosphate:D-glyceraldehyde-3-phosphate glycolaldehydetransferase

[Enzymes]
* transketolase (EC 2.2.1.1)

[Orthologs]
* transketolase (tktA, tktB, K00615): human TKT, TKTL1, TKTL2; budding yeast TKL2, TKL1; Arabidopsis AT2G45290, AT3G60750; E. coli tktB, tktA

[Comment]
* transketorase
